Model of the Ethylene Signal Transduction Pathway.There are five ethylene receptors in Arabidopsis, ETR1, ETR2, EIN4, ERS1, and ERS2
Ethylene Biosynthesis and Signaling Networks. Kevin L.-C. Wang, et al. Plant Cell. 2002;14(Suppl):s131-s151. PMC151252, F2

Model of the Ethylene Signal Transduction Pathway.There are five ethylene receptors in Arabidopsis, ETR1, ETR2, EIN4, ERS1, and ERS2. ETR1 and ERS1 contain three transmembrane domains and a conserved histidine kinase domain, and have been shown to function as homodimers. ETR2, EIN4, and ERS2 have four membrane-spanning regions and a degenerate histidine kinase domain. Only ETR1, ETR2, and EIN4 have receiver domains at their C termini. Ethylene binding occurs at the N-terminal transmembrane domain of the receptors, and a copper co-factor is required for the binding. RAN1, a copper transporter, is involved in delivery of copper to the ethylene receptor. In the absence of an ethylene signal, ethylene receptors activate a Raf-like kinase, CTR1, and CTR1 in turn negatively regulates the downstream ethylene response pathway, possibly through a MAP-kinase cascade. Binding of ethylene inactivates the receptors, resulting in deactivation of CTR1, which allows EIN2 to function as a positive regulator of the ethylene pathway. EIN2 contains the N-terminal hydrophobic domain similar to the Nramp metal transporter proteins and the novel hydrophilic C terminus. EIN2 positively signals downstream to the EIN3 family of transcription factors located in the nucleus. EIN3 binds to the promoter of ERF1 gene and activates its transcription in an ethylene-dependent manner. Transcription factors ERF1 and other EREBPs can interact with the GCC box in the promoter of target genes and activate downstream ethylene responses.

Automatic matches of the figure's words to Homo sapiens gene names (unchecked): RCN1
